Type: protein
Organism: Homo sapiens

Curated causal relations that act on it:
- OMG (Oligodendrocyte-myelin glycoprotein) up-regulates [this protein] by binding.
  Evidence (PMID 15694321; Homo sapiens, neuron): Nogo-a, myelin-associated glycoprotein (mag), and oligodendrocyte myelin glycoprotein (omgp)...signal through a common receptor complex in neurons, which includes the ligand binding nogo-66 receptor (ngr), and two signal-transducing binding partners, p75 and lingo-1...
- RTN4 (Reticulon-4) up-regulates [this protein] by binding.
  Evidence (PMID 15694321; Homo sapiens, neuron): Nogo-a, myelin-associated glycoprotein (mag), and oligodendrocyte myelin glycoprotein (omgp)...signal through a common receptor complex in neurons, which includes the ligand binding nogo-66 receptor (ngr), and two signal-transducing binding partners, p75 and lingo-1,

Regulated entity: LINGO1
Identifier: Q96FE5
Protein name: Leucine-rich repeat and immunoglobulin-like domain-containing nogo receptor-interacting protein 1